A pathway curated in 1 organisms.

Members:
- Tyrocidine synthase 1 (EC 5.1.1.11), 1 protein: L-phenylalanine + ATP + H2O = D-phenylalanine + AMP + diphosphate + H(+)
- Tyrocidine synthase 2 (EC 5.1.1.11), 1 protein: L-phenylalanine + ATP + H2O = D-phenylalanine + AMP + diphosphate + H(+)
- Tyrocidine synthase 3, 1 protein

Pathway: tyrocidine biosynthesis (antibiotic biosynthesis).
